Protein: Cyp2b1 (cytochrome P450, family 2, subfamily b, polypeptide 1)
Species: Rattus norvegicus
Database: PhosphoSitePlus regulatory sites
Protein type: Cofactor and Vitamin Metabolism - retinol; EC 1.14.14.1; Lipid Metabolism - arachidonic acid; Oxidoreductase; Xenobiotic Metabolism - drug metabolism - cytochrome P450; Xenobiotic Metabolism - metabolism by cytochrome P450
UniProt: P00176

Modified sites with a known effect (1):
- S128 phosphorylation: WKALRRFsLATMRDF | domain p450 | function: enzymatic activity, inhibited; intracellular localization; protein conformation | PMID 10523294; 11745470; 12464263; 2583091
